Kinetic measurements of one enzymatic reaction
Rattus norvegicus: succinate-semialdehyde dehydrogenase (NAD+) (EC 1.2.1.24).
  - forward direction; pH 8.6, 30 °C; Km(Succinate semialdehyde methyl ester) 0.0002306 M, concentration(NAD+) 0.000325 M, Vmax 5.75e-11 mol/s

Reaction: NAD+ + H2O + Succinate semialdehyde methyl ester <-> NADH + H+ + Methyl hydrogen succinate (SABIO-RK)
MetaNetX Reaction: MNXR130753